Pathway figure: Signaling Pathways Regulating the Expression of the Glioblastoma Invasion Factor TENM1
Paper: Signaling Pathways Regulating the Expression of the Glioblastoma Invasion Factor TENM1. María Carcelen, et al. Biomedicines. 2022 May;10(5):1104. PMC9138594, F2

Caption: HIF2α-ODZ1 gene expression pathway. HIFs are heterodimeric proteins, composed of alpha (α) and beta (β) subunits. In normal conditions, HIFα is subjected to ubiquitination and proteasomal degradation. However, under hypoxia, HIF is stabilized and translocated to the nucleus. In the nucleus, HIFα (HIF1α, HIF2α, or HIF3α) dimerizes with HIF1β and the heterodimer binds to hypoxia-response element (HRE), a specific sequence (RCGTG) located within the promoter of target genes, including ODZ1, inducing their expression [].
